Levels of expressed genes mapped onto the KEGG pathway module
25-Hydroxyvitamin D3 promotes slow-twitch fiber type transition in skeletal muscle. Min Young Park, et al. Sci Rep. 2026;16(NA). PMC13106641, F6

Levels of expressed genes mapped onto the KEGG pathway module. (A) Motor proteins. (B) Calcium signaling pathway. The expression levels of genes for the six groups are shown in each gene box. The gene box colors indicate low (green) and high (red) expression. Undetected genes are shown in white

Candidate Homo sapiens genes, from OCR of the figure and alias matching: KIZ, MYL10, DCT, MCU, PLN, CAV2, CAV3, HRC, TFEB, BTK, POR, BCR
